Type: phenotype
Organism: Homo sapiens

Curated causal relations that act on it:
1. RORC (Nuclear receptor ROR-gamma) up-regulates [this phenotype] (indirect).
  Evidence (PMID 16990136; Homo sapiens): Our results demonstrate that RORgt is the transcription factor that directs the differentiation of inflammatory [this phenotype] cells

Regulated entity: Th17
Identifier: SIGNOR-PH94